# disulfide reductase
KEGG ortholog K01829
Symbol: dsbH
EC: 1.8.-.-

Functional classification:
KEGG Orthology (KO) > Not Included in Pathway or Brite > Unclassified: metabolism > Enzymes with EC numbers

Cross-references:
COG: COG2143

References:
Mac TT et al. Insight into disulfide bond catalysis in Chlamydia from the structure and function of DsbH, a novel oxidoreductase. J Biol Chem 283:824-32 (2008) doi:10.1074/jbc.M707863200
